MNXR197389: reaction in the MetaNetX namespace

Reaction: Cyanidin 5-O-glucoside = cyanidin
Not balanced or not checked.
EC numbers: 2.4.1.-

The same reaction in each source database:
- KEGG R07908: Cyanidin <=> Cyanidin 5-O-glucoside
